Organism: Homo sapiens
Type: enzyme
EC: 3.1.2.-, 3.1.2.2
Location: Mitochondrion
General function: Lipid transport and metabolism
Specific function: Acyl-CoA thioesterases are a group of enzymes that catalyze the hydrolysis of acyl-CoAs to the free fatty acid and coenzyme A (CoASH), providing the potential to regulate intracellular levels of acyl-CoAs, free fatty acids and CoASH. Active on long chain acyl-CoAs
Domains: 4HBT (PF03061)

## Associated metabolites
Palmityl-CoA; Heptadecanoyl CoA; Stearoyl-CoA; Eicosanoyl-CoA; Acetyl-CoA; Propionyl-CoA; Butyryl-CoA; Pentanoyl-CoA; Heptanoyl-CoA; Octanoyl-CoA; Nonanoyl-CoA; Decanoyl-CoA (n-C10:0CoA); Undecanoyl-CoA; Lauroyl-CoA; Tetracosanoyl-CoA; Crotonoyl-CoA; Glutaconyl-CoA; trans-2-Hexenoyl-CoA; (2E)-Octenoyl-CoA; (2E)-Decenoyl-CoA; (2E)-Tetradecenoyl-CoA; 3Z-dodecenoyl-CoA; (2E)-Dodecenoyl-CoA; Isobutyryl-CoA; 2-Methylhexanoyl-CoA; Isovaleryl-CoA; Pristanoyl-CoA; 2-Methylbutyryl-CoA; Acrylyl-CoA; (2E)-Hexadecenoyl-CoA; trans-Octadec-2-enoyl-CoA; Hexanoyl-CoA

## References
PMID 14702039, PMID 15489334, PMID 19608861, PMID 18772397, PMID 10810093

Protein: Acyl-coenzyme A thioesterase 9, mitochondrial (gene ACOT9, UniProt Q9Y305, HMDBP10998); also called Acyl-CoA thioester hydrolase 9, Acyl-CoA thioesterase 9